Afap1l1: innate immunity interactions
Curated in InnateDB. Organism: Mus musculus.

Afap1l1 interacts with Tal1 (physical association; Afap1l1 dna). chromatin immunoprecipitation assay, hematopoietic progenitor cell, hematopoietic cell line, PMID 19346495